# F-actin capping protein complex, CAPZA1 variant
Organism: Sus scrofa
Complex Portal accession: CPX-26391
Assembly: Heterodimer

Caps the barbed end of the actin filament in a Ca(2+)-independent manner thereby blocking the exchange of subunits at these ends. The complex is an essential component for the reconstitution of movement powered by actin polymerization and is important for actin assembly and cell motility.

Properties: Mushroom-shaped, where the mushroom head binds the barbed end flattening the conformation of the complex, as the distal ends of the head movie upwards toward the barbed end, and resulting in the reorientation of two long, pseudo-symmetric helices of CAPZA1 (Glu-221 to Arg-259) and CAPZB (His-209 to Leu-243) that run along the barbed-end interface.

Gene Ontology: F-actin capping protein complex (GO:0008290); barbed-end actin filament capping (GO:0051016); actin filament binding (GO:0051015); actin cytoskeleton (GO:0015629)

Components:
CAPZA1 (F-actin-capping protein subunit alpha-1, UniProt A0PFK5), 1 copy
CAPZB (F-actin-capping protein subunit beta, UniProt A0PFK7), 1 copy

Evidence: biological system reconstruction evidence based on orthology evidence used in manual assertion (ECO:0005544)